SBML model, repository egonw/lipidmaps-wp-curation: WP5315

Formation of sebaleic acid and its related octadecanoids
[CONVERSION:id8176402c] Interaction is not connected [CONVERSION:idb5f6b855] Interaction is not connected [CATALYSIS:idfd9dd96a] Interaction edge is invalid (one end is not connected).


Species
- Sebaleoyl CoA: symbol species_0; initial 0
- 5-oxo-18-ODE: symbol species_1; initial 0
- 5-KODE: symbol species_2; initial 0
- Sebaleic acid: symbol species_3; initial 0
- CYP4F3: symbol species_4; initial 0; UniProt Q08477 CYP4F3
- FADS1: symbol species_5; initial 0; UniProt O60427 FADS1. EC:1.14.19.44
- Sapienic acid: symbol species_6; initial 0
- FADS2: symbol species_7; initial 0; UniProt O95864 FADS2. EC:1.14.19.3
- Sapienoyl-CoA: symbol species_8; initial 0
- Palmitoyl CoA: symbol species_9; initial 0
- 5S-HODE: symbol species_10; initial 0
- 8Z-octadecenoyl-CoA: symbol species_11; initial 0
- Unidentified: symbol species_12; initial 0
- ACSL1
et al: symbol species_13; initial 0; UniProt P33121 ACSL1
- Palmitic Acid: symbol species_14; initial 0
- 5S-18-DiODE: symbol species_15; initial 0
- ALOX5: symbol species_16; initial 0; UniProt P09917 ALOX5

Reactions
1. idda029de7 (catalysis): Sapienoyl-CoA => 8Z-octadecenoyl-CoA
2. idfe1da3ee (biochemical reaction): Sapienic acid => Sapienoyl-CoA
   catalyst: ACSL1
et al
3. id84e27e60 (biochemical reaction): 5S-HODE => 5S-18-DiODE
   catalyst: CYP4F3
   PMID 18287092
4. id17729126 (biochemical reaction): 5S-HODE => 5-KODE
   catalyst: Unidentified
   PMID 18287092
5. id868b121 (biochemical reaction): Palmitic Acid => Palmitoyl CoA
   catalyst: ACSL1
et al
   rhea 30752
6. id5e8689e2 (biochemical reaction): 5-KODE => 5-oxo-18-ODE
   catalyst: CYP4F3
   PMID 18287092
7. id1429368f (biochemical reaction): Palmitoyl CoA => Palmitic Acid
8. ide6f794d8 (biochemical reaction): Sebaleoyl CoA => Sebaleic acid
9. idb8a775c5 (biochemical reaction): Sebaleic acid => 5S-HODE
   catalyst: ALOX5
   PMID 18287092
10. idfe156a2e (biochemical reaction): Palmitoyl CoA => Sapienoyl-CoA
   catalyst: FADS2
   rhea 37024, PMID 12713571